HDAC6 interactions in the central nervous system (part 2 of 2)
Homo sapiens pathway, WikiPathways WP5426
Classified as: regulatory pathway pertinent to the brain

95. HDAC6 is linked to HTT (These data strongly suggest a role for HDAC6 in autophagic clearance of aggregated Htt. These data suggest that HDAC6-dependent retrograde transport on microtubules is used by cells to increase the efficiency and selectivity of autophagic degradation.; PMID 16192271)
96. HDAC6 is linked to MAP1B (HDAC6 suppresses axon regeneration by inhibiting ringer and futsch. NOTE:futch is an alias for MAP1B.; PMID 31919191)
97. HDAC6 is linked to ISG15 (Here, we show that the C-terminal LRLRGG of ISG15 interacts with the binder of ubiquitin zinc finger (BUZ) domain of histone deacetylase 6 (HDAC6). Interferon-stimulated gene 15 (ISG15) and ISG15-linked proteins can associate with members of the selective autophagic process, histone deacetylase 6 (HDAC6) and SQSTM1/p62.; PMID 25429107)
98. HDAC6 is linked to ARID3A (HDAC6 suppresses axon regeneration by inhibiting ringer and futsch. NOTE: ringer is an alias for [human] ARID3A.; PMID 31919191)
99. HDAC9 binds HDAC6 (This study identifies a novel interaction of HDAC9 with HDAC6 in GnRH neuronal cells. Co-immunoprecipitation demonstrated a novel interaction of HDAC9 selectively with the Class IIb HDAC6. HDAC9 interacted with HDAC6 through its second catalytic domain.; PMID 25873389)
100. TPPP -| HDAC6 (notwithstanding piggy-back binding of HDAC6 or SIRT2 to the TPPP/p25-associated tubulin was established. NOTE: p25 is an alias for TPPP.; PMID 25257800)
101. HDAC11 binds HDAC6 (cells and the human promonocytic cell line THP.1 demonstrated that endogenous HDAC6 coimmunoprecipitated with HDAC11 (Fig. 2A). Similarly, endogenous HDAC11 was coimmunoprecipitated by anti-HDAC6 antibody in primary peritoneal macrophages (Fig. 2B). Co-expression of HDAC11, a class IV HDAC and HDAC6 interacting partner. [from the second reference]: Here we report that another HDAC, HDAC6, primarily a cytoplasmic protein, associates with HDAC11 and modulates the expression of IL-10 as a transcriptional activator. To our knowledge, this is the first demonstration of two different HDACs being recruited to the same gene promoter to dictate divergent transcriptional responses.; PMID 24747960, 21170301)
102. SEPTIN7 binds HDAC6 (The physical interaction between septins and HDAC6 is consistent in three distinct biochemical assays; first, co-immunoprecipitation of native SEPT7 and HDAC6 from extracts of cerebrocortical neurons; second, co-immunoprecipitation of SEPT7 and HDAC6 co-expressed in nonneural cells; and finally,beads-capture assay with a pure recombinant SEPT7/6/2 complex and HDAC6. SEPT7 facilitates HDAC6/acetylated a-tubulin interactiond that septins/HDAC6-mediated deacetylation of microtubules is the common mechanism that couples septins and the dynamic growth of microtubules, shared by the dendrites and axons of sprouting neurons.; PMID 24113571)
103. SMAD2 => SMAD2 {P} (inhibited by HDAC6; PMID 26150340)
104. AURKA:NEDD9 complex modifies HDAC6 {P} (Because it was shown that AurA activates HDAC6, our data suggest that ceramide-mediated sequestration of aPKC sustains ciliogenesis by preventing aPKCcat-to-AurA-to-HDAC6 activation. Inhibition of aPKC, AurA, or a downstream target of AurA, HDAC6, restores ciliogenesis in ceramide-depleted cells. Of importance, addition of exogenous C24:1 ceramide reestablishes membrane association of aPKC, restores primary cilia, and accelerates neural process formation. Taken together, these results suggest that ceramide prevents activation of HDAC6 by cytosolic aPKC and AurA, which promotes acetylation of tubulin in primary cilia and, potentially, neural processes. This is the first report on the critical role of ceramide generated by nSMase2 in stem cell ciliogenesis and differentiation. ***from the third reference*** First, prometastatic scaffolding protein HEF1 and AurA kinase at the basal body of cilia in the renal epithelial cells phosphorylates HDAC6, in which the serum growth factor-induced activation of a HEF1-AurA complex allows AurA to phosphorylate and activate HDAC6, which destabilizes the ciliary axoneme by deacetylating tubulin. NOTE:HEF1 is a synonym for NEDD9.; PMID 24694597, 17604723, 23181831)
105. CK2 holoenzyme (CSNK2B:CSNK2A2 complex) catalyses HDAC6 {P} (Both epidermal growth factor receptor(EGFR) [13] and casein kinase 2 (CK2) [14] regulate HDAC6 activity by phosphorylation, leading to changes in cellular acetylated tubulin levels. -------[Reference for the interaction of fHDAC6 with both CK2 isomers(a nd b)]:------- To verify the association of HDAC6 with CK2, we performed a pull-down assay using two recombinant proteins (GST–HDAC6 and CK2 holoenzyme) and individual subunit proteins (Fig. 2C, top). Only CK2 holoenzyme was found to be associated with HDAC6, whereas CK2α and CK2β alone failed to precipitate with HDAC6, indicating that the CK2 holoenzyme associates with HDAC6. Note: There are several homologous for CK2 in NCBI.The selection of CSNK2A1 and CSNK2B are based on the antibody used in the original paper(PubMed 21486957).Accoring to the article, "CK2 holoenzyme was found to be associated with HDAC6, whereas CK2α and CK2β alone failed to precipitate with HDAC6, indicating that the CK2 holoenzyme associates with HDAC6".; PMID 21486957, 25860570, 24086678)
106. GRK2 catalyses HDAC6 {P} (We identify G protein-coupled receptor kinase 2 (GRK2) as a key novel stimulator of HDAC6. GRK2, which levels inversely correlate with the extent of α-tubulin acetylation in epithelial cells and fibroblasts, directly associates with and phosphorylates HDAC6 to stimulate α-tubulin deacetylase activity. Remarkably, phosphorylation of GRK2 itself at S670 specifically potentiates its ability to regulate HDAC6; PMID 30270813, 22193721)
107. GSK3A catalyses HDAC6 {P} (Both GSK3a and GSK3b co-immunoprecipitated with HDAC6.These findings suggest multiple regulatory interactions between HDAC6 and GSK3, including potential direct interactions that is indicated by their co-immunoprecipitation (Fig. 5A), that have context-specific functional outcomes on the actions of HDAC6 and GSK3.; PMID 22022450)
108. GSK3B catalyses HDAC6 {P} (GSK3b was found to co-localize with HDAC6 in hippocampal neurons, and inhibition of GSK3b resulted in decreased binding of antibody to phosphoserine-22, a potential GSK3b phosphorylation site in HDAC6.. We also provide evidence that GSK3b may directly regulate HDAC6. [From the second reference]:Ketamine enhanced the direct interaction of GSK-3 with HDAC6.Co-IP of GSK-3 and HDAC6 in the vehicle and ketamine-treated SPNs showed that ketamine treatment enhanced the direct interaction.; PMID 20520769, 36414713)
109. PRKCZ catalyses HDAC6 {P} (We also show that specific phosphorylation of HDAC6 by PKCζ increases HDAC6 deacetylase activity resulting in reduced acetylated tubulin levels. It also suggests that PKCζ phosphorylation sites are predominantly in the conserved DD1 and DD2 catalytic regions of HDAC6. However, PKCz phosphorylated both serine and threonine residue(s) in DD1 while also phosphorylating predominantly serine residue(s) in DD2 (Fig 2A). Our data demonstrate that HDAC6 is not only present in a protein complex with PKCζ but can also be phosphorylated by PKCζ. NOTE:atipical protein kinase C has two memebrs , one of which is PKCz.; PMID 25860570)
110. EGFR catalyses HDAC6 {P} (Both epidermal growth factor receptor(EGFR) [13] and casein kinase 2 (CK2) [14] regulate HDAC6 activity by phosphorylation, leading to changes in cellular acetylated tubulin levels.; PMID 24086678)
111. (SGK3, SGK1) is linked to HDAC6 (These results suggest that HDAC6 is required for the acute stress-induced upregulation of SGK1/3. [From the second reference]:These results reveal opposing interactions between HDAC6 and GSK3 in regulating tolerance, and indicate that shifting the balance between these two opposing forces on inflammatory tolerance can obliterate or enhance tolerance to LPS in astrocytes.; PMID 22331421, 22022450)
112. VHL binds HDAC6 (The interaction between endogenous VHL and HDAC6 in retinal tissues from control and OIR mice was examined by immunoprecipitation and immunoblotting. Our data also demonstrate that the continuous increase in the HDAC6 level results from the persistent activation of ASK1 in response to oxygen changes; ASK1-mediated phosphorylation of HDAC6 blocks its degradation via the ubiquitin-proteasome pathway. The regulation of HDAC6 by VHL is reminiscent of its action in the control of hypoxia inducible factor-1α (HIF-1α). Under normoxic conditions, oxygen-dependent prolyl hydroxylation of HIF-1α promotes its interaction with VHL, leading to the ubiquitination and proteasomal degradation of HIF-1α; by contrast, under hypoxia, the above ubiquitin-dependent proteolysis of HIF-1α does not occur, resulting in its stabilization (Ivan et al., 2001, Jaakkola et al., 2001).; PMID 32275885)
113. MAPK1 catalyses HDAC6 {P} (As shown in Fig. 6A, endogenous HDAC6 and ERK1/2 interact in both the nuclear and cytoplasmic fractions. In addition, HDAC6(1–503) and HDAC6(448–840) but not HDAC6(840–1215) interact with ERK1/2 (Fig. 6, B and C), suggesting that ERK1/2 could bind to HDAC6 N-terminal catalytic domain 1 (DAC1) or domain 2 (DAC2) independently. As shown in Fig. 8B, depletion of either ERK2 or ERK1 reduced the levels of HDAC6 Ser-1035 phosphorylation approximately to 50% compared with the control. Depletion of both ERK2 and ERK1 additively reduced the phosphorylation levels of HDAC6 Ser-1035 to 28% compared with the control. These results suggest that both ERK1 and ERK2 are involved in HDAC6 Ser-1035 phosphorylation. Consistent with Fig. 8A, knockdown of both ERK1 and ERK2 significantly increased acetylated α-tubulin level compared with the control, indicating that reduction of HDAC6 Ser-1035 Note:ERK2 is a synonym for human MAPK1.; PMID 24089523)
114. MAPK3 catalyses HDAC6 {P} (HDAC6 is phosphorylated by ERK1 in vitro at Thr-1031 and Ser-1035. Note:ERK1 is a homologous for huamn MAPK3.; PMID 24089523)
115. G3BP1 is linked to HDAC6 (HDAC6 appears to colocalize and interact with Ras-GAP SH3 domain-binding protein (G3BP), an SG marker, indicating that HDAC6 might contribute to SG formation; PMID 18079183)
116. PARK7 is linked to HDAC6 (K63-linked polyubiquitination targets misfolded DJ-1 to aggresomes via binding to HDAC6. In cell culture, the association of HDAC6 with polyubiquitinated mutant DJ-1, a protein involved in an early onset form of PD, promoted the formation of aggresomes containing DJ-1 upon proteasome inhibition [88]. This study further demonstrates that HDAC6 preferentially binds K63-linked polyubiquitinated DJ-1 in vivo. DJ-1 ubiquitination recruits HDAC6, which facilitates the transport of DJ-1 to the MTOC, forming the inclusion body. NOTE:dj-1 is a synonym for PARK7; PMID 17846173)
117. MAP3K5 catalyses HDAC6 {P} (ASK1 Interacts with and Phosphorylates HDAC6. We identified ASK1, a serine/threonine kinase of the mitogen-activated protein kinase kinase kinase family (Takeda et al., 2008), as an HDAC6-interacting protein (Figures 3A and 3B). Additional immunoprecipitation experiments confirmed that ASK1 interacted with HDAC6 in retinal lysates (Figure 3C). ASK1 Is Activated in Response to Oxygen Changes, Resulting in HDAC6 Phosphorylation. NOTE: ASK1 is a synonym for MAP3K5.; PMID 32275885)
118. MAPRE1 is linked to HDAC6 (In cultured neurons, HDAC6 is enriched at the distal ends of axons where it interacts with end-binding protein-1 (EB-1) and Arp1, both accumulating at growing tips of microtubules. Note:EB-1 is a alias for MAPRE1.; PMID 22372633, 19737819)
119. ACTR1A is linked to HDAC6 (In cultured neurons, HDAC6 is enriched at the distal ends of axons where it interacts with end-binding protein-1 (EB-1) and Arp1, both accumulating at growing tips of microtubules. Note:ARP1 is an alias for ACTR1A.; PMID 22372633)
120. SHH is linked to HDAC6 (Indeed, we demonstrated the existence of a crosstalk between these two signaling pathways, as the overexpression of the Hh ligand shh also elicited the upregulation of hdac6. [From the second reference]:In summary, we conclude that HDAC6 positively regulates Hh signaling, potentially at two levels: first, at the receptor level (PTCH1/SMO), and second, at a downstream point in the cascade at the level of the transcription factors. [From the third reference]:Inhibiting HDAC6 inactivated the transcription of SHH signaling pathway components.Our data demonstrated that inhibition of HDAC6 in GSCs inactivated Gli1, then downregulated SHH pathway transcriptional targets including Ptch1, Ptch2, anti-apoptosis protein XIAP and stem cell regulator C-myc, but the cell cycle correlated protein Cyclin D1 was not controlled by Gli1 inactivation.; PMID 36982845, 25552369, 29222038)
121. MAP1LC3A is linked to HDAC6 (HDAC6 mediates the recruiment of LC3 to aggresome. These data demonstrate that HDAC6 protein and HDAC6 catalytic function is required for transport of LC3 to the aggresomes. Note:LC3 is an alias for MAP1LC3A name.; PMID 16192271)
122. KALRN binds HDAC6 (PMID 23284848)
123. ELP3 is linked to HDAC6 (Genetic Interactions between HDAC6 and Elp3 Regulate BRP Acetylation and Rescue Defects in TDP-43 Pathogenic MutantExpressing Animals.; PMID 28178513, 24981865)
124. DYNC1I2 is linked to HDAC6 (We demonstrate that HDAC6 has the capacity to bind both polyubiquitinated misfolded proteins and dynein motors, thereby acting to recruit misfolded protein cargo to dynein motors for transport to aggresomes. NOTE: There is a large family of Dynein motor proteins. The selected member here is DYNC1I2. The selection was made based on the material and method section of the original article referring to the anti-dyenin antibody (α-dynein (70.1, Sigma) which is raised against dynein intermediate chain family.According to NCBI there is only one member of the dynein family that represents intermediate chain.; PMID 14675537)

Genes and proteins (116): MYH9, TUBA4A, BIRC5, VIM, VCP, tat, MAP1B, GSK3A, NR3C1, MYD88, HDAC4, SHH, HSPA8, KALRN, HSPA4, ITIH4, PTK2B, MAP3K5, SEPTIN7, SNCA, ATP13A2, POU5F1, ARID3A, OPTN, PARK7, MAPRE1, MIIP, ACTR1A, PXN, TWIST1, CYBB, STUB1, ATXN3, HDAC6, BDNF, APOE, BBIP1, MAPT, HDAC11, ERG, HDAC9, SQSTM1, TRIM50, UBD, G3BP1, TPPP, PRKCE, SMAD2, PROM1, RAD23B, AKT1, CFTR, ISG15, EP300, SOD1, GRK2, GSK3B, PRKCZ, EGFR, AURKA, MAPK3, MAPK1, SIRT2, CDC20, HSP90AA1, HSF1, CTNNB1, ELP1, MAPK8, EP400, KAT5, APC, RAC1, DLG4, DLG2, SNCAIP, HTT, ELP3, PPP1CA, SGK3, SGK1, MAP1LC3A, NEDD9, CSNK2B, DCTN1, GRIA2, GRIA1, TARDBP, FUS, DYNC1I2, CSNK2A2, MDH1, NDUFV1, MIF, RHOT1, CNOT6, SP1, FOXP3, CCDC141, HIF1A, PRKN, GARS1, HSPB1, CTTN, XRCC6, PRDX1, PRDX2, DNAJA1, TUBB, TUBB3, TUBA1C, TUBA3C, SMAD7, BAX, VHL, BCL2

Metabolites: Velvet Antler Polypeptides (VAP), Donepezil, Oligomycin A, Sevoflurane, Methylmercury (MeHg)

Diagram labels: (De)acetylation activity; HDAC6 in complex with other proteins; Regulators of HDAC6; Aggresome-autophagy; Legend; Phosphorylation of HDAC6; Interact / bind (directional interaction); Stimulate / induce; Inhibit / reduce; Interact/Bind (non-directional interaction); Functional interactions: regulate, modulate control, associate, mediate, co-localize; Phosphorylation; Label; Chemical compound; RNA
Notes on components:
- ATXN3: Burnett et al. also found that ataxin-3 interacts with HDAC6 and dynein motor
- GSK3B: GSK3b was found to co-localize with HDAC6 in hippocampal neurons, and inhibition of GSK3b resulted in decreased binding of antibody to phosphoserine-22, a potential GSK3b phosphorylation site in HDAC6.. We also provide evidence that GSK3b may directly regulate HDAC6.
- AURKA: AurA phosphorylates HDAC6 to activate
- CSNK2B: To verify the association of HDAC6 with CK2, we performed a pull-down assay using two recombinant proteins (GST–HDAC6 and CK2 holoenzyme) and individual subunit proteins (Fig. 2C, top). Only CK2 holoenzyme was found to be associated with HDAC6, whereas CK2α and CK2β alone failed to precipitate with HDAC6, indicating that the CK2 holoenzyme associates with HDAC6
- CSNK2A2: To verify the association of HDAC6 with CK2, we performed a pull-down assay using two recombinant proteins (GST–HDAC6 and CK2 holoenzyme) and individual subunit proteins (Fig. 2C, top). Only CK2 holoenzyme was found to be associated with HDAC6, whereas CK2α and CK2β alone failed to precipitate with HDAC6, indicating that the CK2 holoenzyme associates with HDAC6
- GARS1: Interestingly, pulldown experiments showed that HDAC6 can co-immunoprecipitate with HSPB1 (CMT2E) (Zhang et al., 2007), but also with GlyRS (CMT2D)
- DNAJA1: Proteomic identification and functional characterization of MYH9, Hsc70, and DNAJA1 as novel substrates of HDAC6 deacetylase activity
- SMAD7: Silencing HDAC6 increased SMAD7 protein expression
Literature for components:
- PROM1: PMID 23084749
References:
- Ageta-Ishihara N et al. (2013) Septins promote dendrite and axon development by negatively regulating microtubule stability via HDAC6-mediated deacetylation. Nat Commun. PMID 24113571
- Jianhua F et al. (2017) Chronic social defeat stress leads to changes of behaviour and memory-associated proteins of young mice. Behav Brain Res. PMID 27609644
- Tsai YC et al. (2012) The Guanine nucleotide exchange factor kalirin-7 is a novel synphilin-1 interacting protein and modifies synphilin-1 aggregate transport and formation. PLoS One. PMID 23284848
- Li Y et al. (2013) Histone deacetylase 6 plays a role as a distinct regulator of diverse cellular processes. FEBS J. PMID 23181831
- Wang R et al. (2019) ATP13A2 facilitates HDAC6 recruitment to lysosome to promote autophagosome-lysosome fusion. J Cell Biol. PMID 30538141
- Olzmann JA et al. (2007) Parkin-mediated K63-linked polyubiquitination targets misfolded DJ-1 to aggresomes via binding to HDAC6. J Cell Biol. PMID 17846173
- Into T et al. (2010) Regulation of MyD88 aggregation and the MyD88-dependent signaling pathway by sequestosome 1 and histone deacetylase 6. J Biol Chem. PMID 20837465
- Beurel E (2011) HDAC6 regulates LPS-tolerance in astrocytes. PLoS One. PMID 22022450
- Todd PK et al. (2010) Histone deacetylases suppress CGG repeat-induced neurodegeneration via transcriptional silencing in models of fragile X tremor ataxia syndrome. PLoS Genet. PMID 21170301
- Jian W et al. (2017) Inhibition of HDAC6 increases acetylation of peroxiredoxin1/2 and ameliorates 6-OHDA induced dopaminergic injury. Neurosci Lett. PMID 28823893
- Ran J et al. (2020) ASK1-Mediated Phosphorylation Blocks HDAC6 Ubiquitination and Degradation to Drive the Disassembly of Photoreceptor Connecting Cilia. Dev Cell. PMID 32275885
- Ma J et al. (2018) Pharmacological inhibition of HDAC6 reverses cognitive impairment and tau pathology as a result of cisplatin treatment. Acta Neuropathol Commun. PMID 30270813
- Wu Y et al. (2010) IIp45 inhibits cell migration through inhibition of HDAC6. J Biol Chem. PMID 20008322
- Fusco C et al. (2012) The E3-ubiquitin ligase TRIM50 interacts with HDAC6 and p62, and promotes the sequestration and clearance of ubiquitinated proteins into the aggresome. PLoS One. PMID 22792322
- Roca-Agujetas V et al. (2021) Cholesterol alters mitophagy by impairing optineurin recruitment and lysosomal clearance in Alzheimer's disease. Mol Neurodegener. PMID 33685483
- Iaconelli J et al. (2017) Lysine Deacetylation by HDAC6 Regulates the Kinase Activity of AKT in Human Neural Progenitor Cells. ACS Chem Biol. PMID 28628306
- Du Y et al. (2015) aPKC phosphorylation of HDAC6 results in increased deacetylation activity. PLoS One. PMID 25860570
- Lee JB et al. (2012) Histone deacetylase 6 gates the synaptic action of acute stress in prefrontal cortex. J Physiol. PMID 22331421
- . PMID 20886111
- Naftelberg S et al. (2016) Phosphatidylserine Ameliorates Neurodegenerative Symptoms and Enhances Axonal Transport in a Mouse Model of Familial Dysautonomia. PLoS Genet. PMID 27997532
- Nakashima H et al. (2015) Interferon-stimulated gene 15 (ISG15) and ISG15-linked proteins can associate with members of the selective autophagic process, histone deacetylase 6 (HDAC6) and SQSTM1/p62. J Biol Chem. PMID 25429107
- Ling X et al. (2020) Exosomes from human urine-derived stem cells enhanced neurogenesis via miR-26a/HDAC6 axis after ischaemic stroke. J Cell Mol Med. PMID 31667951
- Liesz A et al. (2013) Boosting regulatory T cells limits neuroinflammation in permanent cortical stroke. J Neurosci. PMID 24174668
- Burnett BG et al. (2005) The polyglutamine neurodegenerative protein ataxin 3 regulates aggresome formation. Proc Natl Acad Sci U S A. PMID 15767577
- Fazal R et al. (2021) HDAC6 inhibition restores TDP-43 pathology and axonal transport defects in human motor neurons with TARDBP mutations. EMBO J. PMID 33694180
- Li B et al. (2021) Acetylation of NDUFV1 induced by a newly synthesized HDAC6 inhibitor HGC rescues dopaminergic neuron loss in Parkinson models. iScience. PMID 33851105
- Cheng F et al. (2014) Divergent roles of histone deacetylase 6 (HDAC6) and histone deacetylase 11 (HDAC11) on the transcriptional regulation of IL10 in antigen presenting cells. Mol Immunol. PMID 24747960
- Jiang Q et al. (2008) Direct binding with histone deacetylase 6 mediates the reversible recruitment of parkin to the centrosome. J Neurosci. PMID 19036992
- Xu L et al. (2021) HDAC6 Negatively Regulates miR-155-5p Expression to Elicit Proliferation by Targeting RHEB in Microvascular Endothelial Cells under Mechanical Unloading. Int J Mol Sci. PMID 34638868
- Pugacheva EN et al. (2007) HEF1-dependent Aurora A activation induces disassembly of the primary cilium. Cell. PMID 17604723
- . PMID 30320895
- Mangas-Sanjuan V et al. (2015) Tubulin acetylation promoting potency and absorption efficacy of deacetylase inhibitors. Br J Pharmacol. PMID 25257800
- Chen Y et al. (2019) OCT4B-190 protects against ischemic stroke by modulating GSK-3β/HDAC6. Exp Neurol. PMID 30981804
- Boyault C et al. (2007) HDAC6 controls major cell response pathways to cytotoxic accumulation of protein aggregates. Genes Dev. PMID 17785525
- Vargas EJM et al. (2020) The microtubule regulator ringer functions downstream from the RNA repair/splicing pathway to promote axon regeneration. Genes Dev. PMID 31919191
- Kalinski AL et al. (2019) Deacetylation of Miro1 by HDAC6 blocks mitochondrial transport and mediates axon growth inhibition. J Cell Biol. PMID 31068376
- Lafarga V et al. (2012) A novel GRK2/HDAC6 interaction modulates cell spreading and motility. EMBO J. PMID 22193721
- Mahady L et al. (2018) Frontal Cortex Epigenetic Dysregulation During the Progression of Alzheimer's Disease. J Alzheimers Dis. PMID 29439356
- Pezzotta A et al. (2023) Combined Inhibition of Hedgehog and HDAC6: In Vitro and In Vivo Studies Reveal a New Role for Lysosomal Stress in Reducing Glioblastoma Cell Viability. Int J Mol Sci. PMID 36982845
- Govindarajalu G et al. (2018) N-terminal truncations of human bHLH transcription factor Twist1 leads to the formation of aggresomes. Mol Cell Biochem. PMID 28779345
- Smith AST et al. (2022) HDAC6 Inhibition Corrects Electrophysiological and Axonal Transport Deficits in a Human Stem Cell-Based Model of Charcot-Marie-Tooth Disease (Type 2D). Adv Biol (Weinh). PMID 34958183
- Southwood CM et al. (2007) Microtubule deacetylases, SirT2 and HDAC6, in the nervous system. Neurochem Res. PMID 16933150
- Su M et al. (2016) HDAC6 Regulates the Chaperone-Mediated Autophagy to Prevent Oxidative Damage in Injured Neurons after Experimental Spinal Cord Injury. Oxid Med Cell Longev. PMID 26649145
- Dubois F et al. (2017) Paxillin regulates cell polarization and anterograde vesicle trafficking during cell migration. Mol Biol Cell. PMID 29046398
- Ryu HW et al. (2017) HDAC6 regulates sensitivity to cell death in response to stress and post-stress recovery. Cell Stress Chaperones. PMID 28116619
- Li X et al. (2022) Ketamine impairs growth cone and synaptogenesis in human GABAergic projection neurons via GSK-3β and HDAC6 signaling. Mol Psychiatry. PMID 36414713
- Miskiewicz K et al. (2014) HDAC6 is a Bruchpilot deacetylase that facilitates neurotransmitter release. Cell Rep. PMID 24981865
- Falkenberg KJ et al. (2014) Histone deacetylases and their inhibitors in cancer, neurological diseases and immune disorders. Nat Rev Drug Discov. PMID 25131830
- Fan B et al. (2020) ATP depletion induced cochlear hair cells death through histone deacetylation in vitro. Neurosci Lett. PMID 32200029
- Wang M et al. (2022) Upregulation of MDH1 acetylation by HDAC6 inhibition protects against oxidative stress-derived neuronal apoptosis following intracerebral hemorrhage. Cell Mol Life Sci. PMID 35678904
- Cook C et al. (2012) Loss of HDAC6, a novel CHIP substrate, alleviates abnormal tau accumulation. Hum Mol Genet. PMID 22492994
- Chen PB et al. (2013) Hdac6 regulates Tip60-p400 function in stem cells. Elife. PMID 24302573
- Salian-Mehta S et al. (2015) Novel Interaction of Class IIb Histone Deacetylase 6 (HDAC6) with Class IIa HDAC9 Controls Gonadotropin Releasing Hormone (GnRH) Neuronal Cell Survival and Movement. J Biol Chem. PMID 25873389
- Dhanyamraju PK et al. (2015) Histone deacetylase 6 represents a novel drug target in the oncogenic Hedgehog signaling pathway. Mol Cancer Ther. PMID 25552369
- Kawaguchi Y et al. (2003) The deacetylase HDAC6 regulates aggresome formation and cell viability in response to misfolded protein stress. Cell. PMID 14675537
- He Q et al. (2014) Primary cilia in stem cells and neural progenitors are regulated by neutral sphingomyelinase 2 and ceramide. Mol Biol Cell. PMID 24694597
- Saunders HAJ et al. (2022) Acetylated α-tubulin K394 regulates microtubule stability to shape the growth of axon terminals. Curr Biol. PMID 35081332
- Olzmann JA et al. (2008) Aggresome formation and neurodegenerative diseases: therapeutic implications. Curr Med Chem. PMID 18220762
- d'Ydewalle C et al. (2012) HDAC6 at the Intersection of Neuroprotection and Neurodegeneration. Traffic. PMID 22372633
- Hu JX et al. (2022) Macrophage migration inhibitory factor (MIF) acetylation protects neurons from ischemic injury. Cell Death Dis. PMID 35585040
- Youn GS et al. (2017) Crosstalk between HDAC6 and Nox2-based NADPH oxidase mediates HIV-1 Tat-induced pro-inflammatory responses in astrocytes. Redox Biol. PMID 28499252
- Subramanian C et al. (2011) HDAC6 deacetylates Ku70 and regulates Ku70-Bax binding in neuroblastoma. Neoplasia. PMID 21847364
- Beier UH et al. (2012) Histone deacetylases 6 and 9 and sirtuin-1 control Foxp3+ regulatory T cell function through shared and isoform-specific mechanisms. Sci Signal. PMID 22715468
- Kim JY et al. (2020) Cortactin deacetylation by HDAC6 and SIRT2 regulates neuronal migration and dendrite morphogenesis during cerebral cortex development. Mol Brain. PMID 32711564
- Watanabe Y et al. (2014) Dendrite development regulated by the schizophrenia-associated gene FEZ1 involves the ubiquitin proteasome system. Cell Rep. PMID 24726361
- Yan J et al. (2013) SQSTM1/p62 interacts with HDAC6 and regulates deacetylase activity. PLoS One. PMID 24086678
- Mazzetti S et al. (2020) Phospho-HDAC6 Gathers Into Protein Aggregates in Parkinson's Disease and Atypical Parkinsonisms. Front Neurosci. PMID 32655357
- Youn GS et al. (2015) HDAC6 mediates HIV-1 tat-induced proinflammatory responses by regulating MAPK-NF-kappaB/AP-1 pathways in astrocytes. Glia. PMID 26031809
- Yoshino Y et al. (2022) Corticosterone-mediated regulation and functions of miR-218-5p in rat brain. Sci Rep. PMID 34996981
- Watabe M et al. (2011) Protein kinase CK2 regulates the formation and clearance of aggresomes in response to stress. J Cell Sci. PMID 21486957
- Balmik AA et al. (2022) Inter-relationship of Histone Deacetylase-6 with Tau-cytoskeletal organization and remodeling. Eur J Cell Biol. PMID 35092942
- Kwon S et al. (2007) The deacetylase HDAC6 is a novel critical component of stress granules involved in the stress response. Genes Dev. PMID 18079183
- Brush MH et al. (2004) Deactylase inhibitors disrupt cellular complexes containing protein phosphatases and deacetylases. J Biol Chem. PMID 14670976
- Dompierre JP et al. (2007) Histone deacetylase 6 inhibition compensates for the transport deficit in Huntington's disease by increasing tubulin acetylation. J Neurosci. PMID 17392473
- Zhang X et al. (2007) HDAC6 modulates cell motility by altering the acetylation level of cortactin. Mol Cell. PMID 17643370
- Simonsson M et al. (2005) The balance between acetylation and deacetylation controls Smad7 stability. J Biol Chem. PMID 15831498
- Watanabe S et al. (2020) Aggresome formation and liquid-liquid phase separation independently induce cytoplasmic aggregation of TAR DNA-binding protein 43. Cell Death Dis. PMID 33097688
- Loktev AV et al. (2008) A BBSome subunit links ciliogenesis, microtubule stability, and acetylation. Dev Cell. PMID 19081074
- Perry S et al. (2017) The Role of Histone Deacetylase 6 in Synaptic Plasticity and Memory. Cell Rep. PMID 28178513
- Williams KA et al. (2013) Extracellular signal-regulated kinase (ERK) phosphorylates histone deacetylase 6 (HDAC6) at serine 1035 to stimulate cell migration. J Biol Chem. PMID 24089523
- Rivieccio MA et al. (2009) HDAC6 is a target for protection and regeneration following injury in the nervous system. Proc Natl Acad Sci U S A. PMID 19884510
- Yang WB et al. (2020) Increased activation of HDAC1/2/6 and Sp1 underlies therapeutic resistance and tumor growth in glioblastoma. Neuro Oncol. PMID 32328646
- Espallergues J et al. (2012) HDAC6 regulates glucocorticoid receptor signaling in serotonin pathways with critical impact on stress resilience. J Neurosci. PMID 22457490
- Iwata A et al. (2005) HDAC6 and microtubules are required for autophagic degradation of aggregated huntingtin. J Biol Chem. PMID 16192271
- . PMID 19167333
- Liu Z et al. (2020) Histone deacetylase-6 modulates amyloid beta-induced cognitive dysfunction rats by regulating PTK2B. Neuroreport. PMID 32453021
- Fukuda T et al. (2016) Rescue of CAMDI deletion-induced delayed radial migration and psychiatric behaviors by HDAC6 inhibitor. EMBO Rep. PMID 27737934
- Gao YS et al. (2007) Histone deacetylase 6 regulates growth factor-induced actin remodeling and endocytosis. Mol Cell Biol. PMID 17938201
- Lee S et al. (2020) The Role of HDAC6 in TDP-43-Induced Neurotoxicity and UPS Impairment. Front Cell Dev Biol. PMID 33282865
- Birdsey GM et al. (2012) The transcription factor Erg regulates expression of histone deacetylase 6 and multiple pathways involved in endothelial cell migration and angiogenesis. Blood. PMID 22117042
- Mak AB et al. (2012) Regulation of CD133 by HDAC6 promotes β-catenin signaling to suppress cancer cell differentiation. Cell Rep. PMID 23084749
- Yang W et al. (2018) HDAC6 inhibition induces glioma stem cells differentiation and enhances cellular radiation sensitivity through the SHH/Gli1 signaling pathway. Cancer Lett. PMID 29222038
- Zhang L et al. (2015) Proteomic identification and functional characterization of MYH9, Hsc70, and DNAJA1 as novel substrates of HDAC6 deacetylase activity. Protein Cell. PMID 25311840
- Sferra R et al. (2017) The possible prognostic role of histone deacetylase and transforming growth factor β/Smad signaling in high grade gliomas treated by radio-chemotherapy: a preliminary immunohistochemical study. Eur J Histochem. PMID 28735518
- Guo J et al. (2020) Effects of velvet antler polypeptides on Alzheimer's disease cell model via miR-613 HDAC6 pathway. Pak J Pharm Sci. PMID 33361033
- Benoy V et al. (2018) HDAC6 is a therapeutic target in mutant GARS-induced Charcot-Marie-Tooth disease. Brain. PMID 29415205
- Gal J et al. (2013) HDAC6 regulates mutant SOD1 aggregation through two SMIR motifs and tubulin acetylation. J Biol Chem. PMID 23580651
- Han Y et al. (2009) Acetylation of histone deacetylase 6 by p300 attenuates its deacetylase activity. Biochem Biophys Res Commun. PMID 19344692
- Skoge RH et al. (2016) SIRT2 inactivation reveals a subset of hyperacetylated perinuclear microtubules inaccessible to HDAC6. J Cell Sci. PMID 27311481
- Li S et al. (2015) Histone deacetylase 6 promotes growth of glioblastoma through inhibition of SMAD2 signaling. Tumour Biol. PMID 26150340
- Kim SH et al. (2010) Amyotrophic lateral sclerosis-associated proteins TDP-43 and FUS/TLS function in a common biochemical complex to co-regulate HDAC6 mRNA. J Biol Chem. PMID 20720006
- Mo Z et al. (2018) Aberrant GlyRS-HDAC6 interaction linked to axonal transport deficits in Charcot-Marie-Tooth neuropathy. Nat Commun. PMID 29520015
- Hubbert C et al. (2002) HDAC6 is a microtubule-associated deacetylase. Nature. PMID 12024216
- Ding H et al. (2008) Histone deacetylase 6 interacts with the microtubule-associated protein tau. J Neurochem. PMID 18636984
- Zilberman Y et al. (2009) Regulation of microtubule dynamics by inhibition of the tubulin deacetylase HDAC6. J Cell Sci. PMID 19737819
- Li G et al. (2019) Developmental neurotoxicity in the context of multiple sevoflurane exposures: Potential role of histone deacetylase 6. Neurotoxicol Teratol. PMID 31251981
- Jian WX et al. (2020) Donepezil attenuates vascular dementia in rats through increasing BDNF induced by reducing HDAC6 nuclear translocation. Acta Pharmacol Sin. PMID 31913348
- Perez M et al. (2009) Tau--an inhibitor of deacetylase HDAC6 function. J Neurochem. PMID 19457097
- Sen A et al. (2015) ApoE4 and Aβ Oligomers Reduce BDNF Expression via HDAC Nuclear Translocation. J Neurosci. PMID 25972179
- Wenzel ED et al. (2019) Histone deacetylase 6 inhibition rescues axonal transport impairments and prevents the neurotoxicity of HIV-1 envelope protein gp120. Cell Death Dis. PMID 31515470
- Wu AC et al. (2022) HDAC6 involves in regulating the lncRNA-microRNA-mRNA network to promote the proliferation of glioblastoma cells. J Exp Clin Cancer Res. PMID 35109908
- Kalveram B et al. (2008) The ubiquitin-like modifier FAT10 interacts with HDAC6 and localizes to aggresomes under proteasome inhibition. J Cell Sci. PMID 19033385
- Chen S et al. (2010) HDAC6 regulates mitochondrial transport in hippocampal neurons. PLoS One. PMID 20520769
- Trzeciakiewicz H et al. (2020) An HDAC6-dependent surveillance mechanism suppresses tau-mediated neurodegeneration and cognitive decline. Nat Commun. PMID 33139698
- Parmigiani RB et al. (2008) HDAC6 is a specific deacetylase of peroxiredoxins and is involved in redox regulation. Proc Natl Acad Sci U S A. PMID 18606987
- Go S et al. (2021) DNA methyltransferase- and histone deacetylase-mediated epigenetic alterations induced by low-level methylmercury exposure disrupt neuronal development. Arch Toxicol. PMID 33454822